pentalenolactone synthase
Rhea reaction RHEA:34575

Enzyme classification: EC 1.14.19.8, pentalenolactone synthase
Equation: pentalenolactone F + 2 reduced [2Fe-2S]-[ferredoxin] + O2 + 2 H(+) = pentalenolactone + 2 oxidized [2Fe-2S]-[ferredoxin] + 2 H2O
Participants:
- pentalenolactone F [pentalenolactone F(1−)]: CHEBI:70789; formula C15H17O5, charge -1; SMILES CC1(C)C[C@H]2C=C(C(=O)[O-])[C@@H]3COC(=O)[C@]4(CO4)[C@]23C1
- O2 [dioxygen]: CHEBI:15379; formula O2, charge 0; SMILES O=O
- 2 x reduced [2Fe-2S]-[ferredoxin]: GENERIC:10001; reactive part [2Fe-2S](1+) (CHEBI:33738)
- 2 x H(+) [hydron]: CHEBI:15378; formula H, charge 1; SMILES [H+]
- pentalenolactone [pentalenolactone(1−)]: CHEBI:70790; formula C15H15O5, charge -1; SMILES CC1=C[C@@]23[C@H](C=C(C(=O)[O-])[C@@H]2COC(=O)[C@]32CO2)[C@@H]1C
- 2 x oxidized [2Fe-2S]-[ferredoxin]: GENERIC:10000; reactive part [2Fe-2S](2+) (CHEBI:33737)
- 2 x H2O [water]: CHEBI:15377; formula H2O, charge 0; SMILES O
Reaction SMILES (left to right): [H][C@@]12COC(=O)[C@]3(CO3)[C@@]13CC(C)(C)C[C@@]3([H])/C=C\2C(=O)[O-].S1[Fe]S[Fe+]1.S1[Fe]S[Fe+]1.O=O.[H+].[H+]>>[H][C@@]12COC(=O)[C@]3(CO3)[C@@]13C=C(C)[C@@H](C)[C@@]3([H])/C=C\2C(=O)[O-].S1[Fe+]S[Fe+]1.S1[Fe+]S[Fe+]1.[H]O[H].[H]O[H]
Status: approved, chemically balanced.
Cross-references: MetaCyc RXN-12653; KEGG R10162

Enzymes curated in Swiss-Prot (2 proteins, 2 organisms):
- Streptomyces arenae: pntM, Pentalenolactone synthase (E3VWI3; experimental; PMID:21284395)
- Streptomyces exfoliatus (Streptomyces hydrogenans): penM, Pentalenolactone synthase (E3VWJ9; experimental; PMID:21284395)

Literature: PMID:21284395
